Reaction: Reduced thioredoxin + Prostaglandin H2 <-> Oxidized thioredoxin + Prostaglandin F2alpha (SABIO-RK)
MetaNetX Reaction: MNXR172926

Mus musculus: prostamide/prostaglandin F2alpha synthase (EC 1.11.1.20).
  Reduced thioredoxin + Prostaglandin H2 => Prostaglandin F2alpha + Oxidized thioredoxin; rate law Michaelis-Menten; recombinant; pH 7, 24 °C; kcat 0.2467 s^-1, kcat/Km(Prostaglandin H2) 3.585e+04 M^-1 s^-1, Vmax 1.142e-05 mol s^-1 g^-1, Km(Prostaglandin H2) 6.9e-05 M, concentration(Prostaglandin H2) 0 to 4e-05 M, concentration(Reduced thioredoxin) 2e-06 M
Sus scrofa: prostamide/prostaglandin F2alpha synthase (EC 1.11.1.20).
  Reduced thioredoxin + Prostaglandin H2 => Prostaglandin F2alpha + Oxidized thioredoxin; rate law Michaelis-Menten; pH 7, 24 °C; concentration(Reduced thioredoxin) 2e-06 M, concentration(Prostaglandin H2) 0 to 4e-05 M, Km(Prostaglandin H2) 7e-06 M, Vmax 1.033e-06 mol s^-1 g^-1
Also curated for: Mus musculus EC 1.11.1.20 prostamide/prostaglandin F2alpha synthase (PMID 18006499); Sus scrofa EC 1.11.1.20 prostamide/prostaglandin F2alpha synthase (PMID 18006499).